Relations of Homo sapiens ENOX2 in Comparative Toxicogenomics Database, through Pathway Commons

ENOX2 controls production of NAD.
ENOX2 is affected by (-)-epigallocatechin 3-gallate [PMID 20518072]; 4,4'-sulfonyldiphenol [PMID 31601247]; Arsenic Trioxide [PMID 20458559]; CH-223191 [PMID 28655636]; Lactic Acid [PMID 30851411]; N(alpha)-methyl-L-tryptophan [PMID 31054353]; aflatoxin B1 [PMID 19770486, 21641981, 27153756]; aristolochic acid A [PMID 33212167]; benzo[a]pyrene [PMID 20064835, 20106945, 21632981, 22316170, 26238291, 27901495]; benzo[a]pyrene diol epoxide I [PMID 20382639, 26238291]; bisphenol A [PMID 31601247]; carbamazepine [PMID 25979313]; copper(II) sulfate [PMID 19549813]; doxorubicin [PMID 29803840]; endosulfan [PMID 26615145]; fulvestrant [PMID 31601247]; lithium chloride [PMID 23527032]; methylmercury chloride [PMID 28001369]; polychlorobiphenyl [PMID 21334430]; valproic acid [PMID 29154799].